Terpenoid biosynthesis in Camellia brevistyla

Class: Secondary metabolite biosynthesis

Member: Hedycaryol synthase, gene TPS1, UniProt A0A140KFG9, EC 4.2.3.174
  (2E,6E)-farnesyl diphosphate + H2O => (2E,6E)-hedycaryol + diphosphate [RHEA:54056] PMID:26744017
  Cofactors: Mg(2+)
  Evidence for the pathway: curator inference
